Caption: KEGG enrichment analysis showing (A) cytokine-cytokine receptor interaction; (B) vascular smooth muscle contraction; (C) focal adhesion; (D) protein digestion and absorption; and (E) proteoglycans in cancer pathway diagram.
Paper: HSPB8 is a Potential Prognostic Biomarker that Correlates With Immune Cell Infiltration in Bladder Cancer. Zhiyong Tan, et al. Front Genet. 2022;13:804858. PMC8940282, F4
Pathway figure: HSPB8 is a Potential Prognostic Biomarker that Correlates With Immune Cell Infiltration in Bladder Cancer
